# methionine
Type: small molecule
Organism: Homo sapiens
Identifier: CHEBI:16811

Targets:
- methionine (small molecule) up-regulates the quantity of AminoAcids (stimulus). PMID 29259120
- methionine (small molecule) up-regulates the quantity of Met-tRNA(Met) (chemical) as its precursor. PMID 28271488